Pyrimidine Nucleotides and Nucleosides metabolism ( Pyrimidine Nucleotides and Nucleosides metabolism )
Source: INOH, through Pathway Commons. Organism: Homo sapiens.
Genes (30): AICDA, CAD, CANT1, CDA, CTPS1, CTPS2, DCK, DCTD, DUT, ENTPD1, ENTPD3, ENTPD4, ENTPD5, ENTPD6, ITPA, NT5C, NT5C1B, NT5C2, NT5C3A, NT5E, NT5M, RRM1, RRM2, TK1, TK2, TYMS, UCK1, UCK2, UMPS, UPB1
Small molecules (31): (6R)-5,10-methylenetetrahydrofolic acid; 2'-deoxycytidine; 2'-deoxycytosine 5'-monophosphate; 2'-deoxyuridine; 3-ureidoisobutyric acid; CDP; CMP; CTP; L-aspartic acid; N-carbamoyl-L-aspartic acid; N-carbamoyl-beta-alanine; Reduced thioredoxin; UDP; UTP; ammonia; beta-alanine; carbamoyl phosphate; cytidine; dCDP; dTDP; dTMP; dTTP; dUDP; dUMP; dUTP; dihydrofolic acid; orotidine 5'-phosphate; thioredoxin disulfide; thymidine; uridine; uridine 5'-monophosphate
The pairs below are inferred automatically from reactions and complexes. Any citations are for those, not for the pair itself. Where INOH names a whole class, such as kinases, every member is listed, tested or not.

Network:
- Reduced thioredoxin is consumed under control of RRM1, RRM2.
- Each of CMP, uridine 5'-monophosphate, dTMP is consumed under control of NT5C, NT5C1B, NT5C2, NT5C3A, NT5E, NT5M.
- 2'-deoxycytidine is consumed under control of AICDA; CDA [PMID 7923172, 8001985, 8422236, 14744791, 15087440, 15689149]; DCK [PMID 1406603, 1996353, 2539852, 2542307, 2548513, 2844225 and 6 more].
- UTP is consumed under control of CANT1, CTPS1, CTPS2, ENTPD1, ENTPD3, ITPA.
- orotidine 5'-phosphate is consumed under control of UMPS.
- 2'-deoxycytosine 5'-monophosphate is consumed under control of DCTD, NT5C, NT5C1B, NT5C2, NT5C3A, NT5E, NT5M.
- ammonia is consumed under control of CTPS1, CTPS2.
- 2'-deoxyuridine is consumed under control of TK1 [PMID 9342341, 12535661, 15611477]; TK2 [PMID 1063125, 1597187, 2026611, 9342341, 9989599, 11812127 and 1 more].
- Each of 3-ureidoisobutyric acid, N-carbamoyl-beta-alanine is consumed under control of UPB1.
- uridine is consumed under control of UCK1, UCK2 [PMID 195585, 8812458, 11306702, 12199906, 14609716, 15130468].
- Each of L-aspartic acid, carbamoyl phosphate is consumed under control of CAD.
- CDP is consumed under control of CANT1, ENTPD1, ENTPD3, RRM1, RRM2.
- cytidine is consumed under control of AICDA; CDA [PMID 7923172, 8001985, 8422236, 14744791, 15087440, 15689149]; UCK1, UCK2 [PMID 195585, 11306702, 12199906, 14609716, 15130468].
- Each of dUMP, (6R)-5,10-methylenetetrahydrofolic acid is consumed under control of TYMS.
- dUTP is consumed under control of DUT [PMID 8631816, 9070952, 12799180]; ITPA.
- UDP is consumed under control of CANT1, ENTPD1, ENTPD3, ENTPD4, ENTPD5, ENTPD6, RRM1, RRM2.
- Each of CTP, dTDP, dTTP is consumed under control of CANT1, ENTPD1, ENTPD3.
- thymidine is consumed under control of TK1 [PMID 1063125, 2026611, 3335503, 3372530, 8340387, 15733844]; TK2 [PMID 1063125, 1597187, 2026611, 9342341, 9989599, 12535661].
- Reduced thioredoxin is used to produce dCDP, dUDP, thioredoxin disulfide.
- CMP is used to produce cytidine.
- 2'-deoxycytidine is used to produce 2'-deoxycytosine 5'-monophosphate, ammonia; 2'-deoxyuridine [PMID 7923172, 8001985, 8422236, 14744791, 15087440, 15689149].
- UTP is used to produce CTP, UDP, uridine 5'-monophosphate.
- Each of orotidine 5'-phosphate, uridine is used to produce uridine 5'-monophosphate.
- 2'-deoxycytosine 5'-monophosphate is used to produce 2'-deoxycytidine, ammonia, dUMP.
- ammonia is used to produce CTP.
- Each of 2'-deoxyuridine, dUTP is used to produce dUMP.
- uridine 5'-monophosphate is used to produce uridine.
- 3-ureidoisobutyric acid is used to produce ammonia.
- dTMP is used to produce thymidine.
- Each of L-aspartic acid, carbamoyl phosphate is used to produce N-carbamoyl-L-aspartic acid.
- CDP is used to produce CMP, dCDP, thioredoxin disulfide.
- cytidine is used to produce CMP, ammonia; uridine [PMID 7923172, 8001985, 8422236, 14744791, 15087440, 15689149].
- Each of dUMP, (6R)-5,10-methylenetetrahydrofolic acid is used to produce dTMP, dihydrofolic acid.
- UDP is used to produce dUDP, thioredoxin disulfide, uridine 5'-monophosphate.
- CTP is used to produce CDP.
- Each of thymidine, dTDP is used to produce dTMP.
- dTTP is used to produce dTDP.
- N-carbamoyl-beta-alanine is used to produce ammonia, beta-alanine.
- AICDA controls production of 2'-deoxyuridine, ammonia, uridine.
- CAD controls production of N-carbamoyl-L-aspartic acid.
- Each of CANT1, ENTPD1, ENTPD3 controls production of CDP, CMP, UDP, dTDP, dTMP, uridine 5'-monophosphate.
- CDA controls production of ammonia; 2'-deoxyuridine, uridine [PMID 7923172, 8001985, 8422236, 14744791, 15087440, 15689149].
- Each of CTPS1, CTPS2 controls production of CTP.
- DCK controls production of 2'-deoxycytosine 5'-monophosphate.
- DCTD controls production of ammonia, dUMP.
- DUT controls production of dUMP.
- Each of ENTPD4, ENTPD5, ENTPD6, UMPS controls production of uridine 5'-monophosphate.
- ITPA controls production of dUMP, uridine 5'-monophosphate.
- NT5C controls production of 2'-deoxycytidine [PMID 11133996]; uridine [PMID 2157703, 10681516, 11083867]; cytidine; thymidine [PMID 2157703, 4291247, 10681516, 11083867].
- Each of NT5C1B, NT5C2 controls production of 2'-deoxycytidine, cytidine, thymidine, uridine.
- NT5C3A controls production of 2'-deoxycytidine, cytidine, thymidine, uridine [PMID 2344353, 9428647, 10364222, 11133996, 11369620, 11795870 and 2 more].
- NT5E controls production of 2'-deoxycytidine; cytidine, thymidine, uridine [PMID 2129526, 2826576, 16377327].
- NT5M controls production of 2'-deoxycytidine, cytidine; thymidine, uridine [PMID 10899995, 12124385, 12352955].
- Each of RRM1, RRM2 controls production of thioredoxin disulfide [PMID 14729598]; dCDP, dUDP.
- Each of TK1, TK2 controls production of dTMP, dUMP.
- TYMS controls production of dTMP, dihydrofolic acid.
- Each of UCK1, UCK2 controls production of CMP, uridine 5'-monophosphate.
- UPB1 controls production of ammonia, beta-alanine.
- Reduced thioredoxin reacts with CDP, UDP.
- UTP reacts with ammonia.
- L-aspartic acid reacts with carbamoyl phosphate.
- dUMP reacts with (6R)-5,10-methylenetetrahydrofolic acid.